Organism: Pseudomonas aeruginosa (strain LESB58)

Sub-pathway: pyridoxal 5'-phosphate from pyridoxal
Step 1 of 1: Pyridoxal kinase PdxY, gene pdxY (PLES_59121), UniProt B7V753, EC 2.7.1.35
  pyridoxal + ATP = pyridoxal 5'-phosphate + ADP + H(+) [RHEA:10224]
  Cofactors: Mg(2+)
  Function: Pyridoxal kinase involved in the salvage pathway of pyridoxal 5'-phosphate (PLP). Catalyzes the phosphorylation of pyridoxal to PLP.
  Evidence for the pathway: by sequence model

Sub-pathway: pyridoxal 5'-phosphate from pyridoxamine 5'-phosphate
Step 1 of 1: Pyridoxine/pyridoxamine 5'-phosphate oxidase, gene pdxH (PLES_42741), UniProt B7UXE2, EC 1.4.3.5
  pyridoxamine 5'-phosphate + O2 + H2O = pyridoxal 5'-phosphate + H2O2 + NH4(+) [RHEA:15817]
  pyridoxine 5'-phosphate + O2 = pyridoxal 5'-phosphate + H2O2 [RHEA:15149]
  Cofactors: FMN
  Evidence for the pathway: by sequence model

Sub-pathway: pyridoxal 5'-phosphate from pyridoxine 5'-phosphate
Step 1 of 1: Pyridoxine/pyridoxamine 5'-phosphate oxidase, gene pdxH (PLES_42741), UniProt B7UXE2, EC 1.4.3.5
  pyridoxamine 5'-phosphate + O2 + H2O = pyridoxal 5'-phosphate + H2O2 + NH4(+) [RHEA:15817]
  pyridoxine 5'-phosphate + O2 = pyridoxal 5'-phosphate + H2O2 [RHEA:15149]
  Cofactors: FMN
  Function: Catalyzes the oxidation of either pyridoxine 5'-phosphate (PNP) or pyridoxamine 5'-phosphate (PMP) into pyridoxal 5'-phosphate (PLP).
  Evidence for the pathway: by sequence model

Pathway: pyridoxal 5'-phosphate salvage (cofactor metabolism) in Pseudomonas aeruginosa (strain LESB58).
